# LAT2
Organism: Homo sapiens
Identifier: Q9GZY6
Protein name: Linker for activation of T-cells family member 2

Regulation collected from pathway and interaction resources:
1. SYK (Tyrosine-protein kinase SYK) activates LAT2 [HPRD, PhosphoSite, SIGNOR, Wang, iPTMnet, phosphoELM; PMID 14722116, 17993265]
2. Signalling regulators without a cited paper, each activates LAT2: FCER1A, FCER1G, MS4A2 [Wang]; LYN [HPRD, PhosphoSite, Wang, iPTMnet, phosphoELM]
3. Signalling regulators without a cited paper, each acts on LAT2: KIT [PhosphoSite, iPTMnet]
4. RUNX1 (Runt-related transcription factor 1) represses transcription of LAT2 [ExTRI, NTNU.Curated; PMID 24586690]
5. Phosphorylation at Tyr95 by LYN [PhosphoSite]
6. Phosphorylation at Tyr110 by KIT [PhosphoSite]; LYN [PhosphoSite]
7. Phosphorylation at Tyr118 by KIT [PhosphoSite]; LYN [PhosphoSite]
8. Phosphorylation at Tyr119 by LYN [PhosphoSite]
9. Phosphorylation at Tyr136 by SYK [HPRD, PhosphoSite, SIGNOR, phosphoELM; PMID 14722116]; LYN [HPRD, PhosphoSite, phosphoELM]
10. Phosphorylation at Tyr193 by SYK [HPRD, PhosphoSite, SIGNOR, phosphoELM; PMID 14722116]
11. Phosphorylation at Tyr233 by SYK [PhosphoSite, SIGNOR, phosphoELM; PMID 14722116]
12. Binding partners, no direction known: CBL [HPRD, NetPath, SPIKE, Wang; PMID 12486104]; GAB1 [HPRD, NetPath, SPIKE, Wang; PMID 12486104]; GRB2 [BioGRID, HINT, HPRD, InnateDB, NetPath, SPIKE, Wang; PMID 12514734, 19879355, 17277102, 14722116, 12486104, 16713569]; PLCG2 [HPRD, SPIKE; PMID 12514734, 16713569]; SOS1 [HPRD, NetPath, SPIKE, Wang; PMID 12486104]; STAP1 [ELM, HINT; PMID 20442417]; UBQLN4 [HPRD, SPIKE; PMID 16713569]

Intercellular roles and location: intracellular, plasma membrane, plasma membrane transmembrane, transmembrane
NetPath pathways: B cell receptor (BCR)